Organisms with evidence: Asanoa ferruginea, Bradyrhizobium japonicum, Euglena gracilis, Flammulina velutipes, Geobacillus stearothermophilus, Kocuria varians, Plesiomonas sp. Yoshida 95, Scytonema sp., Thermoanaerobacter brockii
Source: MetaCyc

Steps:
1. phosphate + α,α-trehalose <=> β-D-glucopyranose 1-phosphate + D-glucopyranose (EC 2.4.1.64)
   enzyme: trehalose phosphorylase, gene not recorded (protein trehalose phosphorylase subunit)
   enzyme: trehalose phosphorylase, gene not recorded (protein trehalose phosphorylase subunit); inhibited by Ni2+, Zn2+, Cu2+, validamycin A (competitive), 1-deoxynojirimycin (competitive), validoxylamine A (competitive)
   enzyme: trehalose phosphorylase, gene not recorded (protein trehalose phosphorylase subunit); inhibited by pyridoxal 5'-phosphate, p-chloromercuribenzoate
   enzyme: trehalose phosphorylase [Geobacillus stearothermophilus], encoded by AB079610
2. β-D-glucopyranose 1-phosphate <=> β-D-glucose 6-phosphate (EC 5.4.2.6)
   enzyme: β-phosphoglucomutase, gene not recorded; cofactors: glucose-1,6-bisphosphate; activated by Mn2+ (allosteric), Mg2+ (allosteric), Co2+ (allosteric); inhibited by Ca2+, fluoride, arsenate
   enzyme: β-phosphoglucomutase, gene not recorded; cofactors: Mn2+
   enzyme: β-phosphoglucomutase [Lactococcus lactis], encoded by pgmB (LL0429)
   enzyme: β-phosphoglucomutase [Escherichia coli], encoded by ycjU (b1317); cofactors: Mg2+; located in cytosol
   enzyme: β-phosphoglucomutase [Pyrococcus sp. ST04], encoded by β-pgm (I3RFR5); cofactors: Mg2+
3. D-glucopyranose + ATP => D-glucopyranose 6-phosphate + ADP + H+ (EC 2.7.1.1, 2.7.1.2)
   enzyme: glucokinase [Streptococcus mutans], encoded by glk (Q8DVE8); activated by Co2+ (allosteric), Mn2+ (allosteric); inhibited by β-D-glucose 6-phosphate (competitive), ADP (noncompetitive)
   enzyme: D-glucopyranose 6-kinase [Homo sapiens], encoded by HK3 (P52790), HK1 (P19367); located in membrane
   enzyme: glucokinase [Escherichia coli], encoded by glk (b2388); inhibited by D-glucosamine, phosphoenolpyruvate (competitive); located in cytosol
   enzyme: hexokinase [Arabidopsis thaliana], encoded by HXK2 (At2g19860), HXK1 (At4g29130)
   enzyme: glucokinase [Saccharomyces cerevisiae], encoded by GLK1 (YCL040W)
   enzyme: glucokinase [Thermotoga maritima], encoded by glk (TM_1469); activated by Co2+ (allosteric), Mn2+ (allosteric), Mg2+ (allosteric)
   enzyme: ATP:D-glucose 6-phosphotransferase [Nicotiana tabacum], encoded by Hxk2 (Q6Q8A5); located in chloroplast stroma
   enzyme: D-glucopyranose 6-kinase [Homo sapiens], encoded by HK2 (P52789); located in mitochondrial outer membrane
   enzyme: α-D-glucopyranose 6-kinase [Homo sapiens], encoded by HK2 (P52789); located in mitochondrial outer membrane
   enzyme: glucokinase [Homo sapiens], encoded by GCK (P35557)
   enzyme: α-D-glucopyranose 6-kinase [Homo sapiens], encoded by HK3 (P52790), HK1 (P19367); located in membrane
   enzyme: glucokinase [Giardia intestinalis], encoded by GL50803_8826 (E2RU42); inhibited by ADP (competitive), β-D-glucose 6-phosphate (competitive)
   enzyme: glucokinase [Bacillus subtilis], encoded by glcK (BSU24850); located in cytosol
   follows step 1

Genes (15): AB079610, pgmB, ycjU, β-pgm, glk, HK3, HK1, HXK2, GLK1, Hxk2, HK2, GCK, GL50803_8826, HXK1, glcK

This is the pathway trehalose degradation IV

Identifier: PWY-2722
Pathway class: Trehalose Degradation
Expected taxonomic range: Fungi; Euglenozoa; Bacteria
Key reactions: trehalose phosphorylase
References: PMID 7557309, 9614710, 5413942, 12596853, 12400680, 4623846, 10564766

Summary:
General Background

There are several alternative pathways for the degradation of trehalose. Depending on the organism, trehalose may enter the cell either through a permease, in which case it remains unmodified, or it may be transported by a phosphotransferase system (PTS), resulting in the phoshorylated trehalose-6-phosphate form. Degradation then proceeds by different mechanisms: Unmodified trehalose may be degraded by a hydrolyzing trehalase (see trehalose degradation II (trehalase)), or it may be split by the action of a trehalose phosphorylase (see trehalose degradation IV and trehalose degradation V). Likewise, trehalose-6-phosphate may be either hydrolyzed by trehalose-6-phosphate hydrolase (see trehalose degradation I (low osmolarity)) or it could be attacked by a trehalose-6-phosphate phosphorylase (see trehalose degradation III).

About This Pathway

Trehalose phosphorylase (TP), the key enzyme in this pathway, catalyzes the reversible synthesis (and degradation) of trehalose from/to D-glucose 1-phosphate and D-glucose.

Two varieties of TP enzymes have been characterized: One variety is specific for the α forms of D-glucose and D-glucose-1-phosphate, while the other is specific for the β forms. Thus, the two forms catalyze different reactions, and were given different EC numbers (see the pathway trehalose degradation V for the enzymes that use the α form). The glucose-1-phosphate that is formed by the phosphorylase during trehalose degradation is subsequently converted to glucose-6-phosphate by the appropriate phosphoglucomutase (which is also either α- or β-specific).

β-specific TP enzymes have been found in various organisms, including the green algae Euglena gracilis [PMID 5413942, 4623846], and various bacteria, including Geobacillus stearothermophilus [PMID 12596853, 12400680], Asanoa ferruginea [PMID 9614710, 7557309], Thermoanaerobacter brockii, Plesiomonas sp. Yoshida 95 [Yoshida95], Bradyrhizobium japonicum and the cyanobacterium Scytonema sp. [PMID 10564766].
